Organism: Homo sapiens

Receptors in cell-cell communication lists:
IL4R (Interleukin-4 receptor subunit alpha): listed by Kirouac 2010

Ligand: interleukin (IL4)